Pteroic acid (cpd04749) in ModelSEED biochemistry

formula C14H11N6O3, charge -1, mass 311.0; SMILES Nc1nc2ncc(CNc3ccc(C(=O)[O-])cc3)nc2c(=O)[nH]1; InChIKey JOAQINSXLLMRCV-UHFFFAOYSA-M

Synonyms: 4-{[(2-amino-4-hydroxypteridin-6-yl)methyl]amino}benzoate; pteroate

KEGG C07582; MetaCyc PTEROATE

Formed in:
- H2O + Folate => Pteroic acid + Glutamates (rxn18064, EC 3.4.17.11)
- H2O + Folate => L-Glutamate + Pteroic acid (rxn35677, EC 3.4.17.11)